Pictorial depiction of the steps involved in the identification of the potential compounds
Discovery of Small Molecules That Target Vascular Endothelial Growth Factor Receptor-2 Signalling Pathway Employing Molecular Modelling Studies. Shailima Rampogu, et al. Cells. 2019 Mar;8(3):269. PMC6468367, F3

Pictorial depiction of the steps involved in the identification of the potential compounds. (A) Illustration of virtual screening and drug-like assessment process. (B) Molecular docking guided retrieval of the prospective compounds.
